Curated chemical-gene interactions, Comparative Toxicogenomics Database
Organism: Mus musculus

The compound results in increased expression of mRNA:
- Fosl1 (PMID 19000923)

Compound: Perylene (MeSH D010569)
